Zbtb42 (MGI:MGI:3644133)
Organism: Mus musculus
Type: Gene Ontology causal activity model

Annotated activities:
- Zbtb42 acts causally upstream of or within negative regulation of transcription by RNA polymerase II [direct assay: PMID 18262495]
Other statements:
- Zbtb42 (located in cytoplasm) [direct assay: PMID 18262495]
- Zbtb42 (located in nucleus) [direct assay: PMID 18262495]